Regulator: YWHAZ
Type: protein
Organism: Homo sapiens
Identifier: P63104
Protein name: 14-3-3 protein zeta/delta

Targets:
YWHAZ stabilizes GEM by binding. PMID 14701738
YWHAZ down-regulates the activity of NEFL by binding. PMID 23230147